The Vitamin K Epoxide Reductase (VKER) Family (TC 9.B.265)

Transporter Classification Database family. Class 9: Incompletely Characterized Transport Systems; subclass 9.B: Putative transport proteins. 7 transport systems.

9.B.265.1.1  Uncharacterized protein of 205 aas and 5 or 6 TMSs
Example: UP of Candidatus Saccharibacteria bacterium
Protein: AKM80794.1 - hypothetical protein UW38_C0001G0964 - Candidatus Saccharibacteria bacterium GW2011_GWC2_44_17 - 5 TMS

9.B.265.1.2  Vitamin K epoxide reductaseof 204 aas and 5 or 6 TMSs.
Example: Reductase of Microbacterium hominis
Protein: WP_060960704.1 - Vitamin K epoxide reductase - Microbacterium hominis - 5 TMS

9.B.265.1.3  Uncharacterized vitamin K epoxide reductaseof 170 aas and 4 TM
Example: UP of Monashia flava
Protein: WP_083707294.1 - Vitamin K epoxide reductase - Monashia flava - 4 TMS

9.B.265.1.4  Uncharacterized protein of 143 aas and 4 TMSs.
Example: UP of Anaerolinea thermolimosa
Protein: WP_062191816.1 - hypothetical protein - Anaerolinea thermolimosa - 4 TMS

9.B.265.1.5  Uncharacterized dihydroorotate dehydrogenase (quinone) of 508 aas and 4 or 5 N-terminal TMSs that are sequence similar to the other members of this family.
Example: UP of Candidatus Roizmanbacteria bacterium
Protein: OIP83072.1 - dihydroorotate dehydrogenase (quinone) - Candidatus Roizmanbacteria bacterium CG2_30_33_16 - 4 TMS

9.B.265.1.6  Uncharacterized protein of 322 aas with an N-terminal 5 TMSs.
Example: UP of Spirulina subsalsa
Protein: WP_017304407.1 - hypothetical protein - Spirulina subsalsa - 5 TMS

9.B.265.1.7  Uncharacterized protein of 394 aas with an N-terminal 5 TMS domain showing similarity to other members of this family.
Example: UP of Candidatus Blackallbacteria bacterium
Protein: PIQ25652.1 - hypothetical protein COW64_14960 - bacterium (Candidatus Blackallbacteria) CG18_big_fil_WC_8_21_14_2_50_49_26 - 5 TMS